AminoDAHP (cpd08888) in ModelSEED biochemistry

formula C7H12NO9P, charge -2, mass 286.0; SMILES [NH3+][C@H](CC(=O)C(=O)[O-])[C@H](O)[C@H](O)COP(=O)([O-])[O-]; InChIKey ZGCVXINXGQLNFK-PUFIMZNGSA-L

Synonyms: 3,4-dideoxy-4-amino-D-arabino-heptulosonate 7-phosphate; 3,4-dideoxy-4-amino-D-arabino-heptulosonic acid 7-phosphate; 4-amino-3,4-dideoxy-D-arabino-heptulosonate 7-phosphate; 4-amino-3,4-dideoxyheptulosonate 7-phosphate; 4-amino-3,4-dideoxyheptulosonic acid 7-phosphate

KEGG C12106; MetaCyc CPD-10228

Formed in:
- H2O + Phosphoenolpyruvate + Iminoerythrose 4-phosphate <=> Phosphate + AminoDAHP (rxn04444)
Consumed in:
- AminoDAHP => Phosphate + AminoDHQ (rxn04445)